Organism: Homo sapiens
Source: HumanCyc (gene list; steps from MetaCyc)

Reactions in order:
1. L-valine + 2-oxoglutarate <=> L-glutamate + 3-methyl-2-oxobutanoate (EC 2.6.1.42)
2. 3-methyl-2-oxobutanoate + coenzyme A + NAD+ => isobutanoyl-CoA + CO2 + NADH (EC 1.2.1.25)
   enzyme: 3-methyl-2-oxobutanoate dehydrogenase, encoded by BCKDHB + BCKDHA + DBT + DLD
3. isobutanoyl-CoA + an oxidized electron-transfer flavoprotein + H+ => methylacrylyl-CoA + a reduced electron-transfer flavoprotein (EC 1.3.8.5)
4. methylacrylyl-CoA + H2O => (S)-3-hydroxy-isobutanoyl-CoA (EC 4.2.1.17)
5. (S)-3-hydroxy-isobutanoyl-CoA + H2O => (S)-3-hydroxy-isobutanoate + H+ + coenzyme A (EC 3.1.2.4)
6. (S)-3-hydroxy-isobutanoate + NAD+ => H+ + NADH + (S)-methylmalonate-semialdehyde (EC 1.1.1.31)
7. (S)-methylmalonate-semialdehyde + coenzyme A + NAD+ + H2O => propanoyl-CoA + hydrogen carbonate + NADH + H+ (EC 1.2.1.27)
8. L-glutamate + (S)-methylmalonate-semialdehyde <=> 2-oxoglutarate + (S)-3-amino-2-methylpropanoate (EC 2.6.1.22)
   enzyme: 4-aminobutyrate aminotransferase, mitochondrial, encoded by ABAT; located in mitochondrial lumen
   follows step 6

Genes (12): BCKDHB, BCKDHA, DBT, DLD, ABAT, ACAD8, ALDH6A1, BCAT1, BCAT2, ECHS1, HIBADH, HIBCH

The pathway described above is: L-valine degradation

Identifier: VALDEG-PWY
Pathway class: L-valine Degradation
Linked pathways: 3-methyl-2-oxobutanoate -> phosphopantothenate biosynthesis I
Expected taxonomic range: Eukaryota; Actinobacteria; Pseudomonadota; Bacillota
